Organism: Camellia hiemalis (Camellia)

Member: Valerianol synthase TPS1A, gene TPS1A, UniProt A0A348AUV5, EC 4.2.3.204
  (2E,6E)-farnesyl diphosphate + H2O => valerianol + diphosphate [RHEA:60424] PMID:30127518
  Cofactors: Mg(2+)
  Function: Terpene synthase that catalyzes the biosynthesis of the terpene valerianol, which is a volatile compound of floral scent.
  Evidence for the pathway: curator inference
Member: Valerianol synthase TPS1B, gene TPS1B, UniProt A0A348AUV6, EC 4.2.3.204
  (2E,6E)-farnesyl diphosphate + H2O => valerianol + diphosphate [RHEA:60424] PMID:30127518
  Cofactors: Mg(2+)
  Evidence for the pathway: curator inference
Member: Valerianol synthase TPS1C, gene TPS1C, UniProt A0A348AUV7, EC 4.2.3.204
  (2E,6E)-farnesyl diphosphate + H2O => valerianol + diphosphate [RHEA:60424] PMID:30127518
  Cofactors: Mg(2+)
  Function: Terpene synthase that catalyzes the biosynthesis of the terpene valerianol, which is a volatile compound of floral scent.
  Evidence for the pathway: curator inference
Member: Valerianol synthase TPS1E, gene TPS1E, UniProt A0A348AUV9, EC 4.2.3.204
  (2E,6E)-farnesyl diphosphate + H2O => valerianol + diphosphate [RHEA:60424] PMID:30127518
  Cofactors: Mg(2+)
  Evidence for the pathway: curator inference
Member: Valerianol synthase TPS1F, gene TPS1F, UniProt A0A348AUW0, EC 4.2.3.204
  (2E,6E)-farnesyl diphosphate + H2O => valerianol + diphosphate [RHEA:60424] PMID:30127518
  Cofactors: Mg(2+)
  Evidence for the pathway: curator inference
Member: Valerianol synthase TPS1G, gene TPS1G, UniProt A0A348AUW1, EC 4.2.3.204
  (2E,6E)-farnesyl diphosphate + H2O => valerianol + diphosphate [RHEA:60424] PMID:30127518
  Cofactors: Mg(2+)
  Function: Terpene synthase that catalyzes the biosynthesis of the terpene valerianol, which is a volatile compound of floral scent.
  Evidence for the pathway: curator inference

Pathway: terpenoid biosynthesis (secondary metabolite biosynthesis) in Camellia hiemalis (Camellia).
